1-(5-Isoquinolinesulfonyl)-2-Methylpiperazine
organism not stated, Comparative Toxicogenomics Database, MeSH D019307

Interactions in context:
- 1-(5-Isoquinolinesulfonyl)-2-Methylpiperazine inhibits the reaction [Phenylephrine results in increased expression of CREBBP mRNA] (PMID 11705990)
- 1-(5-Isoquinolinesulfonyl)-2-Methylpiperazine inhibits the reaction [TNF protein results in increased expression of SOD2 mRNA] (PMID 11675473)
